iECED1_1282: genome-scale metabolic model of Escherichia coli ED1a
A model in the BiGG Models knowledgebase.

The model has 2706 reactions, 1929 metabolites and 1278 genes. Metabolites by compartment: cytosol 1070, periplasm 474, extracellular space 385.

Subsystems (reactions, genes):
- Extracellular exchange: 384, 0
- Transport, Inner Membrane: 321, 214
- Transport, Outer Membrane Porin: 271, 6
- Glycerophospholipid Metabolism: 246, 24
- Cofactor and Prosthetic Group Biosynthesis: 228, 180
- Alternate Carbon Metabolism: 176, 149
- Nucleotide Salvage Pathway: 140, 77
- Cell Envelope Biosynthesis: 132, 49
- Inorganic Ion Transport and Metabolism: 117, 78
- Lipopolysaccharide Biosynthesis / Recycling: 56, 43
- Membrane Lipid Metabolism: 52, 15
- Oxidative Phosphorylation: 47, 87
- Transport, Outer Membrane: 46, 23
- Arginine and Proline Metabolism: 41, 39
- Murein Recycling: 37, 28
- Purine and Pyrimidine Biosynthesis: 26, 22
- Tyrosine, Tryptophan, and Phenylalanine Metabolism: 23, 24
- Unassigned: 23, 30
- tRNA Charging: 22, 23
- Reactions with no subsystem: 22, 28
- Glycolysis/Gluconeogenesis: 21, 29
- Threonine and Lysine Metabolism: 19, 19
- Transport Outer Membrane Porin: 18, 3
- Valine, Leucine, and Isoleucine Metabolism: 16, 15
- Murein Biosynthesis: 15, 10
- Transport: 15, 13
- Citric Acid Cycle: 14, 20
- Methionine Metabolism: 14, 13
- Cysteine Metabolism: 14, 25
- Glycine and Serine Metabolism: 14, 14
- Pentose Phosphate Pathway: 12, 13
- Pyruvate Metabolism: 11, 28
- Alanine and Aspartate Metabolism: 10, 13
- Histidine Metabolism: 10, 9
- Methylglyoxal Metabolism: 9, 8
- Nitrogen Metabolism: 9, 14
- Folate Metabolism: 9, 10
- Anaplerotic Reactions: 8, 10
- Intracellular demand: 7, 0
- Glutamate Metabolism: 6, 8
- Transport Inner Membrane: 6, 3
- Transport; Inner Membrane: 5, 1
- Biomass and maintenance functions: 4, 1
- Glyoxylate Metabolism: 4, 4
- Exchange: 4, 4
- Alternate Carbon source: 3, 5
- Lysine Metabolism: 3, 3
- iron metabolism: 2, 1
- penicillin breakdown: 2, 3
- Lipopolysaccharide Biosynthesis Recycling: 2, 6
- Histidine metabolism: 1, 0
- Transport Outer Membrane: 1, 4
- Translation: 1, 1
- Tranpsort, Inner Membrane: 1, 1
- Tryptophan metabolism: 1, 1
- Benzoate degradation: 1, 1
- purine metabolism: 1, 1
- siderophore biosynthesis: 1, 1
- Aromatic Acid Breakdown: 1, 3
- Alternate Carbon metabolism: 1, 1

Biomass reaction E. coli biomass objective function (iJO1366) - WT - with 53.95 GAM estimate: 0.000223 10-Formyltetrahydrofolate [cytosol] + 0.000223 2-Demethylmenaquinol 8 [cytosol] + 2.5e-05 [2Fe-2S] iron-sulfur cluster [cytosol] + 0.000248 [4Fe-4S] iron-sulfur cluster [cytosol] + 0.000223 5-Methyltetrahydrofolate [cytosol] + 0.000279 Acetyl-CoA [cytosol] + 0.000223 Adenosylcobalamin [cytosol] + 0.499149 L-Alanine [cytosol] + 0.000223 S-Adenosyl-L-methionine [cytosol] + 0.28742 L-Arginine [cytosol] + 0.234232 L-Asparagine [cytosol] + 0.234232 L-Aspartate [cytosol] + 54.12 ATP [cytosol] + 0.000116 Bis-molybdopterin guanine dinucleotide [cytosol] + 2e-06 Biotin [cytosol] + 0.004952 Calcium [cytosol] + 0.000223 Chorismate [cytosol] + 0.004952 Chloride [cytosol] + 0.002944 Cardiolipin (tetrahexadecanoyl, n-C16:0) [periplasm] + 0.00229 Cardiolipin (tetrahexadec-9-enoyl, n-C16:1) [periplasm] + 0.00118 Cardiolipin (tetraoctadec-11-enoyl, n-C18:1) [periplasm] + 0.000168 Coenzyme A [cytosol] + 2.4e-05 Co2+ [cytosol] + 0.008151 Core oligosaccharide lipid A [extracellular space] + 0.129799 CTP [cytosol] + 0.000674 Copper [cytosol] + 0.088988 L-Cysteine [cytosol] + 0.024805 DATP [cytosol] + 0.025612 DCTP [cytosol] + 0.025612 DGTP [cytosol] + 0.024805 DTTP [cytosol] + 0.000223 Enterochelin [cytosol] + 0.000223 Flavin adenine dinucleotide oxidized [cytosol] + 0.006388 Fe2+ [cytosol] + 0.007428 Iron (Fe3+) [cytosol] + 0.255712 L-Glutamine [cytosol] + 0.255712 L-Glutamate [cytosol] + 0.595297 Glycine [cytosol] + 0.154187 Glycogen [cytosol] + 0.000223 Reduced glutathione [cytosol] + 0.209121 GTP [cytosol] + 48.7529 H2O [cytosol] + 0.000223 Heme O [cytosol] + 0.092056 L-Histidine [cytosol] + 0.282306 L-Isoleucine [cytosol] + 0.18569 Potassium [cytosol] + 0.437778 L-Leucine [cytosol] + 3e-06 Lipoate (protein bound) [cytosol] + 0.333448 L-Lysine [cytosol] + 3.1e-05 Malonyl CoA [cytosol] + 0.149336 L-Methionine [cytosol] + 0.008253 Magnesium [cytosol] + 0.000223 5,10-Methylenetetrahydrofolate [cytosol] + 0.000658 Manganese [cytosol] + 7e-06 Molybdate [cytosol] + 7e-06 Molybdopterin cytosine dinucleotide [cytosol] + 7e-06 Molybdopterin guanine dinucleotide [cytosol] + 0.000223 Menaquinol 8 [cytosol] + 0.001345 Two linked disacharide tripeptide murein units (uncrosslinked, middle of chain) [periplasm] + 0.000605 Two disacharide linked murein units, tripeptide crosslinked tetrapeptide (A2pm->D-ala) (middle of chain) [periplasm] + 0.005381 Two linked disacharide tetrapeptide murein units (uncrosslinked, middle of chain) [periplasm] + 0.005448 Two disacharide linked murein units, tetrapeptide corsslinked tetrapeptide (A2pm->D-ala) (middle of chain) [periplasm] + 0.000673 Three disacharide linked murein units (tetrapeptide crosslinked tetrapeptide (A2pm->D-ala) & tetrapeptide corsslinked tetrapeptide (A2pm->D-ala)) (middle of chain) [periplasm] + 0.001787 Nicotinamide adenine dinucleotide [cytosol] + 4.5e-05 Nicotinamide adenine dinucleotide - reduced [cytosol] + 0.000112 Nicotinamide adenine dinucleotide phosphate [cytosol] + 0.000335 Nicotinamide adenine dinucleotide phosphate - reduced [cytosol] + 0.012379 Ammonium [cytosol] + 0.000307 Nickel [cytosol] + 0.012366 Phosphatidylethanolamine (dihexadecanoyl, n-C16:0) [cytosol] + 0.031798 Phosphatidylethanolamine (dihexadecanoyl, n-C16:0) [periplasm] + 0.009618 Phosphatidylethanolamine (dihexadec-9enoyl, n-C16:1) [cytosol] + 0.024732 Phosphatidylethanolamine (dihexadec-9enoyl, n-C16:1) [periplasm] + 0.004957 Phosphatidylethanolamine (dioctadec-11-enoyl, n-C18:1) [cytosol] + 0.012747 Phosphatidylethanolamine (dioctadec-11-enoyl, n-C18:1) [periplasm] + 0.005707 Phosphatidylglycerol (dihexadecanoyl, n-C16:0) [cytosol] + 0.004892 Phosphatidylglycerol (dihexadecanoyl, n-C16:0) [periplasm] + 0.004439 Phosphatidylglycerol (dihexadec-9-enoyl, n-C16:1) [cytosol] + 0.003805 Phosphatidylglycerol (dihexadec-9-enoyl, n-C16:1) [periplasm] + 0.002288 Phosphatidylglycerol (dioctadec-11-enoyl, n-C18:1) [cytosol] + 0.001961 Phosphatidylglycerol (dioctadec-11-enoyl, n-C18:1) [periplasm] + 0.180021 L-Phenylalanine [cytosol] + 0.000223 Protoheme [cytosol] + 0.214798 L-Proline [cytosol] + 0.03327 Putrescine [cytosol] + 0.000223 Pyridoxal 5'-phosphate [cytosol] + 0.000223 Ubiquinol-8 [cytosol] + 0.000223 Riboflavin [cytosol] + 0.209684 L-Serine [cytosol] + 0.000223 Siroheme [cytosol] + 0.004126 Sulfate [cytosol] + 0.006744 Spermidine [cytosol] + 9.8e-05 Succinyl-CoA [cytosol] + 0.000223 5,6,7,8-Tetrahydrofolate [cytosol] + 0.000223 Thiamine diphosphate [cytosol] + 0.246506 L-Threonine [cytosol] + 0.055234 L-Tryptophan [cytosol] + 0.133993 L-Tyrosine [cytosol] + 5.5e-05 Undecaprenyl diphosphate [cytosol] + 0.140101 UTP [cytosol] + 0.411184 L-Valine [cytosol] + 0.000324 Zinc [cytosol] => 53.95 ADP [cytosol] + 53.95 H+ [cytosol] + 53.9459 Phosphate [cytosol] + 0.749831 Diphosphate [cytosol]

Biomass reaction E. coli biomass objective function (iJO1366) - core - with 53.95 GAM estimate: 0.000223 10-Formyltetrahydrofolate [cytosol] + 2.6e-05 [2Fe-2S] iron-sulfur cluster [cytosol] + 0.000223 2-Octaprenyl-6-hydroxyphenol [cytosol] + 0.00026 [4Fe-4S] iron-sulfur cluster [cytosol] + 0.513689 L-Alanine [cytosol] + 0.000223 S-Adenosyl-L-methionine [cytosol] + 0.295792 L-Arginine [cytosol] + 0.241055 L-Asparagine [cytosol] + 0.241055 L-Aspartate [cytosol] + 54.1248 ATP [cytosol] + 0.000122 Bis-molybdopterin guanine dinucleotide [cytosol] + 2e-06 Biotin [cytosol] + 0.005205 Calcium [cytosol] + 0.005205 Chloride [cytosol] + 0.000576 Coenzyme A [cytosol] + 2.5e-05 Co2+ [cytosol] + 0.133508 CTP [cytosol] + 0.000709 Copper [cytosol] + 0.09158 L-Cysteine [cytosol] + 0.026166 DATP [cytosol] + 0.027017 DCTP [cytosol] + 0.027017 DGTP [cytosol] + 0.026166 DTTP [cytosol] + 0.000223 Flavin adenine dinucleotide oxidized [cytosol] + 0.006715 Fe2+ [cytosol] + 0.007808 Iron (Fe3+) [cytosol] + 0.26316 L-Glutamine [cytosol] + 0.26316 L-Glutamate [cytosol] + 0.612638 Glycine [cytosol] + 0.215096 GTP [cytosol] + 48.6015 H2O [cytosol] + 0.094738 L-Histidine [cytosol] + 0.290529 L-Isoleucine [cytosol] + 0.195193 Potassium [cytosol] + 0.019456 KDO(2)-lipid IV(A) [extracellular space] + 0.450531 L-Leucine [cytosol] + 0.343161 L-Lysine [cytosol] + 0.153686 L-Methionine [cytosol] + 0.008675 Magnesium [cytosol] + 0.000223 5,10-Methylenetetrahydrofolate [cytosol] + 0.000691 Manganese [cytosol] + 7e-06 Molybdate [cytosol] + 0.013894 Two disacharide linked murein units, pentapeptide crosslinked tetrapeptide (A2pm->D-ala) (middle of chain) [periplasm] + 0.001831 Nicotinamide adenine dinucleotide [cytosol] + 0.000447 Nicotinamide adenine dinucleotide phosphate [cytosol] + 0.013013 Ammonium [cytosol] + 0.000323 Nickel [cytosol] + 0.017868 Phosphatidylethanolamine (dihexadecanoyl, n-C16:0) [cytosol] + 0.045946 Phosphatidylethanolamine (dihexadecanoyl, n-C16:0) [periplasm] + 0.054154 Phosphatidylethanolamine (dihexadec-9enoyl, n-C16:1) [cytosol] + 0.02106 Phosphatidylethanolamine (dihexadec-9enoyl, n-C16:1) [periplasm] + 0.185265 L-Phenylalanine [cytosol] + 0.000223 Protoheme [cytosol] + 0.221055 L-Proline [cytosol] + 0.000223 Pyridoxal 5'-phosphate [cytosol] + 0.000223 Riboflavin [cytosol] + 0.215792 L-Serine [cytosol] + 0.000223 Siroheme [cytosol] + 0.004338 Sulfate [cytosol] + 0.000223 5,6,7,8-Tetrahydrofolate [cytosol] + 0.000223 Thiamine diphosphate [cytosol] + 0.253687 L-Threonine [cytosol] + 0.056843 L-Tryptophan [cytosol] + 0.137896 L-Tyrosine [cytosol] + 5.5e-05 Undecaprenyl diphosphate [cytosol] + 0.144104 UTP [cytosol] + 0.423162 L-Valine [cytosol] + 0.000341 Zinc [cytosol] => 53.95 ADP [cytosol] + 53.95 H+ [cytosol] + 53.9457 Phosphate [cytosol] + 0.773903 Diphosphate [cytosol]